GR 63799
Type: synthetic organic

Targets:
1. EP3 receptor [Ptger3] (agonist; pKi 7.1; rat; EP3α isoform; PMID 9537820)
2. EP3 receptor [PTGER3] (agonist; pKi 8.3; human; EP3-III isoform; PMID 10634944)
3. EP3 receptor [Ptger3] (agonist, partial agonist; pKi 8.7; mouse; PMID 9313928)